slc37a4a (ZFIN:ZDB-GENE-040426-2230)
GO-CAM causal activity model. Organism: Danio rerio.

Annotated activities:
- slc37a4a acts causally upstream of or within response to steroid hormone [expression pattern: PMID 28265462]